A drug

[Properties]
- Formula: C22H22ClN6O. K
- Exact mass: 460.1181
- Mol weight: 461.00

[Efficacy]
- Antihypertensive, Angiotensin II receptor antagonist

[Diseases]
- Hypertension
- Nephropathy in type 2 diabetic

[Targets]
- AGTR1

[Pathways of the targets]
- Neuroactive ligand-receptor interaction (hsa04080)
- Adrenergic signaling in cardiomyocytes (hsa04261)
- Vascular smooth muscle contraction (hsa04270)
- Renin-angiotensin system (hsa04614)

[Metabolism]
- Enzyme: CYP2C9

[Class]
- Cardiovascular agent
- DG01925  Renin-angiotensin system inhibitor
- DG01495  Angiotensin II receptor antagonist
- DG03231  Antihypertensive
- DG01495  Angiotensin II receptor antagonist
- Metabolizing enzyme substrate
- DG01642  CYP2C9 substrate

The drug described above: Losartan potassium (JP19/USP)
KEGG drug D00357
Also called: Cozaar (TN)

[Products]
- LOSARTAN POTASSIUM (A-S Medication Solutions), LOSARTAN POTASSIUM (A-S Medication Solutions), LOSARTAN POTASSIUM (A-S Medication Solutions), LOSARTAN POTASSIUM (A-S Medication Solutions), LOSARTAN POTASSIUM (A-S Medication Solutions), LOSARTAN POTASSIUM (A-S Medication Solutions), LOSARTAN POTASSIUM (A-S Medication Solutions), LOSARTAN POTASSIUM (A-S Medication Solutions), LOSARTAN POTASSIUM (A-S Medication Solutions), LOSARTAN POTASSIUM (A-S Medication Solutions), LOSARTAN POTASSIUM (A-S Medication Solutions), LOSARTAN POTASSIUM (A-S Medication Solutions), LOSARTAN POTASSIUM (A-S Medication Solutions), LOSARTAN POTASSIUM (A-S Medication Solutions), LOSARTAN POTASSIUM (A-S Medication Solutions), LOSARTAN POTASSIUM (AiPing Pharmaceutical), LOSARTAN POTASSIUM (Alembic Pharmaceuticals Limited), LOSARTAN POTASSIUM (Alembic Pharmaceuticals), LOSARTAN POTASSIUM (American Health Packaging), LOSARTAN POTASSIUM (Aphena Pharma Solutions - Tennessee), LOSARTAN POTASSIUM (Aphena Pharma Solutions - Tennessee), LOSARTAN POTASSIUM (Aphena Pharma Solutions - Tennessee), LOSARTAN POTASSIUM (Aphena Pharma Solutions - Tennessee), LOSARTAN POTASSIUM (Aphena Pharma Solutions - Tennessee), LOSARTAN POTASSIUM (Aphena Pharma Solutions - Tennessee), LOSARTAN POTASSIUM (Aphena Pharma Solutions - Tennessee), LOSARTAN POTASSIUM (Aurobindo Pharma Limited), LOSARTAN POTASSIUM (Bryant Ranch Prepack), LOSARTAN POTASSIUM (Bryant Ranch Prepack), LOSARTAN POTASSIUM (Bryant Ranch Prepack), LOSARTAN POTASSIUM (Bryant Ranch Prepack), LOSARTAN POTASSIUM (Bryant Ranch Prepack), LOSARTAN POTASSIUM (Bryant Ranch Prepack), LOSARTAN POTASSIUM (Bryant Ranch Prepack), LOSARTAN POTASSIUM (Bryant Ranch Prepack), LOSARTAN POTASSIUM (Bryant Ranch Prepack), LOSARTAN POTASSIUM (Bryant Ranch Prepack), LOSARTAN POTASSIUM (Camber Pharmaceuticals), LOSARTAN POTASSIUM (Cardinal Health 107), LOSARTAN POTASSIUM (Cardinal Health 107), LOSARTAN POTASSIUM (Coupler LLC), LOSARTAN POTASSIUM (Coupler LLC), LOSARTAN POTASSIUM (Coupler LLC), LOSARTAN POTASSIUM (Coupler LLC), LOSARTAN POTASSIUM (DIRECT RX), LOSARTAN POTASSIUM (DIRECT RX), LOSARTAN POTASSIUM (DirectRx), LOSARTAN POTASSIUM (Direct_Rx), LOSARTAN POTASSIUM (Granules India), LOSARTAN POTASSIUM (Granules Pharmaceuticals), LOSARTAN POTASSIUM (Jubilant Cadista Pharmaceuticals), LOSARTAN POTASSIUM (Lupin Pharmaceuticals), LOSARTAN POTASSIUM (Macleods Pharmaceuticals Limited), LOSARTAN POTASSIUM (Major Pharmaceuticals), LOSARTAN POTASSIUM (Micro Labs Limited), LOSARTAN POTASSIUM (NCS HealthCare of KY), LOSARTAN POTASSIUM (NorthStar RxLLC), LOSARTAN POTASSIUM (Northwind Health Company), LOSARTAN POTASSIUM (Northwind Health Company), LOSARTAN POTASSIUM (Northwind Health Company), LOSARTAN POTASSIUM (Northwind Health Company), LOSARTAN POTASSIUM (Northwind Health Company), LOSARTAN POTASSIUM (Novadoz Pharmaceuticals LLC), LOSARTAN POTASSIUM (NuCare Pharmaceuticals), LOSARTAN POTASSIUM (NuCare Pharmaceuticals), LOSARTAN POTASSIUM (NuCare Pharmaceuticals), LOSARTAN POTASSIUM (NuCare Pharmaceuticals), LOSARTAN POTASSIUM (NuCare Pharmaceuticals), LOSARTAN POTASSIUM (NuCare Pharmaceuticals), LOSARTAN POTASSIUM (NuCare Pharmaceuticals), LOSARTAN POTASSIUM (NuCare Pharmaceuticals), LOSARTAN POTASSIUM (NuCare Pharmaceuticals), LOSARTAN POTASSIUM (NuCare Pharmaceuticals), LOSARTAN POTASSIUM (NuCare Pharmaceuticals), LOSARTAN POTASSIUM (NuCare Pharmaceuticals), LOSARTAN POTASSIUM (NuCare Pharmaceuticals), LOSARTAN POTASSIUM (NuCare Pharmaceuticals), LOSARTAN POTASSIUM (NuCare Pharmaceuticals), LOSARTAN POTASSIUM (NuCare Pharmaceuticals.Inc.), LOSARTAN POTASSIUM (PD-Rx Pharmaceuticals), LOSARTAN POTASSIUM (PD-Rx Pharmaceuticals), LOSARTAN POTASSIUM (PD-Rx Pharmaceuticals), LOSARTAN POTASSIUM (PD-Rx Pharmaceuticals), LOSARTAN POTASSIUM (PD-Rx Pharmaceuticals), LOSARTAN POTASSIUM (PD-Rx Pharmaceuticals), LOSARTAN POTASSIUM (PD-Rx Pharmaceuticals), LOSARTAN POTASSIUM (PD-Rx Pharmaceuticals), LOSARTAN POTASSIUM (Preferred Pharmaceuticals), LOSARTAN POTASSIUM (Preferred Pharmaceuticals), LOSARTAN POTASSIUM (Preferred Pharmaceuticals), LOSARTAN POTASSIUM (Preferred Pharmaceuticals), LOSARTAN POTASSIUM (Preferred Pharmaceuticals), LOSARTAN POTASSIUM (Preferred Pharmaceuticals), LOSARTAN POTASSIUM (Preferred Pharmaceuticals), LOSARTAN POTASSIUM (Proficient Rx LP), LOSARTAN POTASSIUM (Proficient Rx LP), LOSARTAN POTASSIUM (Proficient Rx LP), LOSARTAN POTASSIUM (Proficient Rx LP), LOSARTAN POTASSIUM (Proficient Rx LP), LOSARTAN POTASSIUM (Proficient Rx LP), LOSARTAN POTASSIUM (Proficient Rx LP), LOSARTAN POTASSIUM (Proficient Rx LP), LOSARTAN POTASSIUM (Proficient Rx LP), LOSARTAN POTASSIUM (QPharma), LOSARTAN POTASSIUM (QPharma), LOSARTAN POTASSIUM (QPharma), LOSARTAN POTASSIUM (QPharma), LOSARTAN POTASSIUM (QPharma), LOSARTAN POTASSIUM (Quallent Pharmaceuticals Health LLC), LOSARTAN POTASSIUM (REMEDYREPACK), LOSARTAN POTASSIUM (REMEDYREPACK), LOSARTAN POTASSIUM (REMEDYREPACK), LOSARTAN POTASSIUM (REMEDYREPACK), LOSARTAN POTASSIUM (REMEDYREPACK), LOSARTAN POTASSIUM (REMEDYREPACK), LOSARTAN POTASSIUM (REMEDYREPACK), LOSARTAN POTASSIUM (REMEDYREPACK), LOSARTAN POTASSIUM (Solco Healthcare US), LOSARTAN POTASSIUM (St. Mary's Medical Park Pharmacy), LOSARTAN POTASSIUM (Strides Pharma Science Limited), LOSARTAN POTASSIUM (Unichem Pharmaceuticals (USA)), LOSARTAN POTASSIUM (Unit Dose Solutions), LOSARTAN POTASSIUM (Unit Dose Solutions), LOSARTAN POTASSIUM (XLCare Pharmaceuticals), LOSARTAN POTASSIUM (Zydus Lifesciences Limited), LOSARTAN POTASSIUM (Zydus Pharmaceuticals USA), LOSARTAN POTASSIUM TABLETS, 100 MG (Bryant Ranch Prepack), LOSARTAN POTASSIUM TABLETS, 100 MG (Bryant Ranch Prepack), LOSARTAN POTASSIUM TABLETS, 100 MG (Coupler LLC), LOSARTAN POTASSIUM TABLETS, 25 MG (Bryant Ranch Prepack), LOSARTAN POTASSIUM TABLETS, 25 MG (Bryant Ranch Prepack), LOSARTAN POTASSIUM TABLETS, 50 MG (Bryant Ranch Prepack), LOSARTAN POTASSIUM TABLETS, 50 MG (Bryant Ranch Prepack), LOSARTAN POTASSIUM TABLETS, 50 MG (Bryant Ranch Prepack), LOSORTAN POTASSIUM (AvPAK), LOSORTAN POTASSIUM (Bryant Ranch Prepack), LOSORTAN POTASSIUM (Preferred Pharmaceuticals), LOSORTAN POTASSIUM (Proficient Rx LP)

[Classification]
- Anatomical Therapeutic Chemical (ATC) classification > C CARDIOVASCULAR SYSTEM > C09 AGENTS ACTING ON THE RENIN-ANGIOTENSIN SYSTEM > C09C ANGIOTENSIN II RECEPTOR BLOCKERS (ARBs), PLAIN > C09CA Angiotensin II receptor blockers (ARBs), plain > C09CA01 Losartan
- USP drug classification > Cardiovascular Agents > Angiotensin II Receptor Antagonists > Losartan
- USP drug classification > Kidney Agents > Angiotensin II Receptor Antagonists > Losartan
- Therapeutic category of drugs in Japan > 2  Agents affecting individual organs > 21  Cardiovascular agents > 214  Antihypertensives > 2149  Others
- Drug groups > Cardiovascular agent > DG01925  Renin-angiotensin system inhibitor > DG01495  Angiotensin II receptor antagonist > DG00348  Losartan
- Drug groups > Cardiovascular agent > DG03231  Antihypertensive > DG01495  Angiotensin II receptor antagonist > DG00348  Losartan
- Drug groups > Metabolizing enzyme substrate > DG01642  CYP2C9 substrate > DG00348  Losartan
- Drug classes > Cardiovascular agent > DG01495  Angiotensin II receptor antagonist
- Drug classes > Cardiovascular agent > DG03231  Antihypertensive
- Target-based classification of drugs > G Protein-coupled receptors > Rhodopsin family > Angiotensin > AGTR1
- Drugs listed in the Japanese Pharmacopoeia > Chemicals
- Drug metabolizing enzymes and transporters [br08309.html] > Drug metabolizing enzymes

[Comment]
- Therapeutic category: 2149
- ATC code: C09CA01
- Chemical structure group: DG00348
- Product (DG00348): D00357<JP/US>
- Product (mixture): D07895<JP/US>

[Cross-references]
- CAS: 124750-99-8
- PubChem: 7847423
- LigandBox: D00357
- J-GLOBAL: J277.880G
